Type: protein
Organism: Homo sapiens

Targets:
1. [this protein] destabilizes SALL4 by binding. PMID 32071327
2. [this protein] is a component of Cullin4-RBX1-DDB1 (complex). PMID 22649780
3. [this protein] destabilizes TP63 by polyubiquitination. PMID 31591562
4. [this protein] destabilizes IKZF3 by ubiquitination. PMID 29496670
5. [this protein] destabilizes SALL4 by ubiquitination. PMID 32071327

Regulator: CRBN
Identifier: Q96SW2
Protein name: Protein cereblon